Pathway: L-tryptophan biosynthesis
Organism: Sinorhizobium medicae (strain WSM419) (Ensifer medicae)

Class: Amino-acid biosynthesis

Sub-pathway: L-tryptophan from chorismate
Step 2 of 5: Anthranilate phosphoribosyltransferase, gene trpD (Smed_1408), UniProt A6U9C4, EC 2.4.2.18
  N-(5-phospho-beta-D-ribosyl)anthranilate + diphosphate = 5-phospho-alpha-D-ribose 1-diphosphate + anthranilate [RHEA:11768]
  Cofactors: Mg(2+)
  Function: Catalyzes the transfer of the phosphoribosyl group of 5-phosphorylribose-1-pyrophosphate (PRPP) to anthranilate to yield N-(5'-phosphoribosyl)-anthranilate (PRA).
  Evidence for the pathway: by sequence model
Step 3 of 5: N-(5'-phosphoribosyl)anthranilate isomerase, gene trpF (Smed_3236), UniProt A6UEI0, EC 5.3.1.24
  N-(5-phospho-beta-D-ribosyl)anthranilate = 1-(2-carboxyphenylamino)-1-deoxy-D-ribulose 5-phosphate [RHEA:21540]
  Evidence for the pathway: by sequence model
Step 4 of 5: Indole-3-glycerol phosphate synthase, gene trpC (Smed_1409), UniProt A6U9C5, EC 4.1.1.48
  1-(2-carboxyphenylamino)-1-deoxy-D-ribulose 5-phosphate + H(+) = (1S,2R)-1-C-(indol-3-yl)glycerol 3-phosphate + CO2 + H2O [RHEA:23476]
  Evidence for the pathway: by sequence model
Step 5 of 5: Tryptophan synthase alpha chain, gene trpA (Smed_3238), UniProt A6UEI2, EC 4.2.1.20
  (1S,2R)-1-C-(indol-3-yl)glycerol 3-phosphate + L-serine = D-glyceraldehyde 3-phosphate + L-tryptophan + H2O [RHEA:10532]
  Evidence for the pathway: by sequence model
Step 5 of 5: Tryptophan synthase beta chain, gene trpB (Smed_3237), UniProt A6UEI1, EC 4.2.1.20
  (1S,2R)-1-C-(indol-3-yl)glycerol 3-phosphate + L-serine = D-glyceraldehyde 3-phosphate + L-tryptophan + H2O [RHEA:10532]
  Cofactors: pyridoxal 5'-phosphate
  Function: The beta subunit is responsible for the synthesis of L-tryptophan from indole and L-serine.
  Evidence for the pathway: by sequence model
